# ZHANG_STEM_DIFF

Organism: Arabidopsis thaliana
Source: PlantGSEA

Preferentially expressed in stem (Table S 7 PubmedID:18539592)

Genes (70):
- ABCG33 (pleiotropic drug resistance 5)
- ADF9 (actin depolymerizing factor 9)
- AGP13 (arabinogalactan protein 13)
- AT1G07120 (CHUP1-like protein)
- AT1G08340 (Rho GTPase activating protein with PAK-box/P21-Rho-binding domain-containing protein)
- AT1G22480 (Cupredoxin superfamily protein)
- AT1G47485 (carboxy-terminally encoded peptide protein)
- AT1G69080 (Adenine nucleotide alpha hydrolases-like superfamily protein)
- AT1G75590 (SAUR-like auxin-responsive protein family)
- AT1G79620 (Leucine-rich repeat protein kinase family protein)
- AT1G80170 (Pectin lyase-like superfamily protein)
- AT2G03200 (Eukaryotic aspartyl protease family protein)
- AT2G31930 (uncharacterized protein)
- AT2G37750 (uncharacterized protein)
- AT2G41610 (uncharacterized protein)
- AT3G21710 (uncharacterized protein)
- AT3G23090 (TPX2 (targeting protein for Xklp2) protein family)
- AT3G25930 (Adenine nucleotide alpha hydrolases-like superfamily protein)
- AT3G53980 (Bifunctional inhibitor/lipid-transfer protein/seed storage 2S albumin superfamily protein)
- AT3G54040 (PAR1 protein)
- AT3G59845 (Zinc-binding dehydrogenase family protein)
- AT4G27435 (fiber (DUF1218))
- AT4G28380 (Leucine-rich repeat (LRR) family protein)
- AT5G14090 (regulator of nonsense transcript protein)
- AT5G38000 (Zinc-binding dehydrogenase family protein)
- AT5G40020 (Pathogenesis-related thaumatin superfamily protein)
- AT5G48560 (basic helix-loop-helix (bHLH) DNA-binding superfamily protein)
- AT5G59305 (CLAVATA 3/ESR (CLE)-like protein)
- AtMYB103 (myb domain protein 103)
- BGLU45 (beta-glucosidase 45)
- CESA4 (cellulose synthase A4)
- CTL2 (chitinase-like protein)
- FLA11 (FASCICLIN-like arabinogalactan-protein 11)
- FLA12 (FASCICLIN-like arabinogalactan-protein 12)
- GAUT12 (galacturonosyltransferase 12)
- GH9B5 (glycosyl hydrolase 9B5)
- GLN1;4 (glutamine synthetase 1;4)
- GLP10 (germin-like protein 10)
- GUT2 (Exostosin family protein)
- GXM2 (glucuronoxylan 4-O-methyltransferase-like protein (DUF579))
- GXM3 (glucuronoxylan 4-O-methyltransferase-like protein (DUF579))
- GXMT1 (glucuronoxylan 4-O-methyltransferase-like protein (DUF579))
- IQD10 (IQ-domain 10)
- IRX1 (cellulose synthase family protein)
- IRX12 (Laccase/Diphenol oxidase family protein)
- IRX15 (IRREGULAR XYLEM protein (DUF579))
- IRX15-L (IRREGULAR XYLEM protein (DUF579))
- IRX3 (Cellulose synthase family protein)
- IRX6 (COBRA-like extracellular glycosyl-phosphatidyl inositol-anchored protein family)
- IRX9 (Nucleotide-diphospho-sugar transferases superfamily protein)
- LAC10 (laccase 10)
- LAC12 (laccase 12)
- LAC17 (laccase 17)
- LAC2 (laccase 2)
- MAP70-5 (microtubule-associated proteins 70-5)
- MIF1 (mini zinc finger 1)
- NAC012 (NAC domain containing protein 12)
- NAC073 (NAC domain containing protein 73)
- PER64 (Peroxidase superfamily protein)
- PGSIP1 (plant glycogenin-like starch initiation protein 1)
- PME61 (pectin methylesterase 61)
- RABA6a (RAB GTPase homolog A6A)
- RIC2 (ROP-interactive CRIB motif-containing protein 2)
- SP1L5 (SPIRAL1-like5)
- STM (KNOX/ELK homeobox transcription factor)
- TBL3 (trichome birefringence-like protein (DUF828))
- UMAMIT3 (nodulin MtN21 /EamA-like transporter family protein)
- WRKY12 (WRKY family transcription factor)
- XIF (myosin-like protein XIF)
- ZFP6 (zinc finger protein 6)

Collection: Literature
